# Asparaginyl-tRNA synthetase, mitochondrial (SLM5, YCR024C, UniProt P25345); also called Asparagine--tRNA ligase, AsnRS

Organism: Saccharomyces cerevisiae S288C
EC: 6.1.1.22
Location: Mitochondrion matrix
General function: Involved in nucleotide binding
Specific function: ATP + L-asparagine + tRNA(Asn) = AMP + diphosphate + L-asparaginyl-tRNA(Asn)

## Reactions
Adenosine triphosphate + L-Asparagine + tRNA(Asn) => Adenosine monophosphate + Pyrophosphate + Asn-tRNA(Asn)

## Metabolites
Adenosine monophosphate; Adenosine triphosphate; Pyrophosphate; L-Asparagine

## Gene Ontology
Component: cell part; intracellular part; cytoplasm
Function: catalytic activity; aminoacyl-tRNA ligase activity; nucleotide binding; ligase activity; binding; nucleoside binding; purine nucleoside binding; nucleic acid binding; adenyl nucleotide binding; aspartate-tRNA ligase activity; adenyl ribonucleotide binding; asparagine-tRNA ligase activity; ATP binding; ligase activity, forming carbon-oxygen bonds; ligase activity, forming aminoacyl-tRNA and related compounds
Process: metabolic process; macromolecule metabolic process; cellular macromolecule metabolic process; RNA metabolic process; ncRNA metabolic process; tRNA metabolic process; biosynthetic process; tRNA aminoacylation; tRNA aminoacylation for protein translation; macromolecule biosynthetic process; cellular macromolecule biosynthetic process; translation; aspartyl-tRNA aminoacylation; asparaginyl-tRNA aminoacylation

## References
PMID 1574926, PMID 1574125, PMID 9030748, PMID 14562106